EC 2.5.1.17: cob(I)yrinic acid a,c-diamide adenosyltransferase (BRENDA) (part 4 of 6)

Specific activity (continued):
- 0.143 µmol/min/mg (purified recombinant wild-type enzyme); Salmonella enterica [Buan 2005]
- 0.18 µmol/min/mg (in the presence of cobinamide as substrate); Pseudomonas denitrificans (nom. rej.) [Debussche 1991]
- 0.18 µmol/min/mg (pH 8.0, 30°C); Pseudomonas denitrificans (nom. rej.) [Debussche 1991]
- 0.19 µmol/min/mg (recombinant enzyme variant 239M); Homo sapiens [Leal 2004]
- 0.22 µmol/min/mg (recombinant enzyme variant 239K); Homo sapiens [Leal 2004]
- 0.25 µmol/min/mg (reductant: Ti(III)citrate, specific activity of LrPduO using different electron sources for the adenosylation of cob(II)alamin); Limosilactobacillus reuteri [Mera 2010]
- 0.25 µmol/min/mg (reductant: dihydroflavin, specific activity of hATR using different electron sources for the adenosylation of cob(II)alamin); Homo sapiens [Mera 2010]
- 0.262 µmol/min/mg (purified recombinant full length wild-type enzyme, in presence of 2.5 mM MgCl2); Salmonella enterica [Johnson 2004]
- 0.28 µmol/min/mg (+/- 0.01, dATP); Thermoplasma acidophilum [Saridakis 2004]
- 0.28 µmol/min/mg (dATP); Thermoplasma acidophilum [Saridakis 2004]
- 0.312 µmol/min/mg (activity of inclusion bodies formed with enzyme expressed in E.coli); Salmonella enterica subsp. enterica serovar Typhimurium [Johnson 2001]
- 0.312 µmol/min/mg (pH 8.0, 37°C); Salmonella enterica subsp. enterica serovar Typhimurium [Johnson 2001]
- 0.385 µmol/min/mg (recombinant mutant R124A); Thermoplasma acidophilum [Saridakis 2004]
- 0.47 µmol/min/mg (+/- 0.02, hydroxocobalamin); Thermoplasma acidophilum [Saridakis 2004]
- 0.47 µmol/min/mg (hydroxocobalamin); Thermoplasma acidophilum [Saridakis 2004]
- 0.49 µmol/min/mg (reductant: Ti(III)citrate, specific activity of hATR using different electron sources for the adenosylation of cob(II)alamin); Homo sapiens [Mera 2010]
- 0.61 µmol/min/mg (+/- 0.02, ATP); Thermoplasma acidophilum [Saridakis 2004]
- 0.61 µmol/min/mg (ATP); Thermoplasma acidophilum [Saridakis 2004]
- 0.619 µmol/min/mg (recombinant wild-type enzyme); Thermoplasma acidophilum [Saridakis 2004]

Function:
- active-site region of wild-type and mutant PduOs complexed with Co(II)Cbl and cosubstrate ATP, structure determination and modeling, overview; Limosilactobacillus reuteri [Park 2012]
- residues Phe91 and Trp93 play a critical role in the mechanism of four-coordinate Cob(II)alamin formation in the active site of the Salmonella enterica ATP:Co(I)rrinoid adenosyltransferase enzyme, overview. The enzyme adopts a closed conformation and residues Phe91 and Trp93 displace 5,6-dimethylbenzimidazole, the lower nucleotide ligand base of cobalamin, to generate a transient four-coordinate cobalamin, which is critical in the formation of the AdoCbl Co-C bond, important role of bulky hydrophobic side chains in the active site. CobA increases the redox potential of the cob(II)alamin/cob(I)alamin couple to facilitate formation of the Co-C bond; Salmonella enterica [Moore 2012]
- structural comparisons between apo BcPduO and BcPduO in complex with MgATP reveal that the N-terminal strands of both structures are ordered, which is in contrast with the most previously available PduO-type adenosyltransferase structures. Apo BcPduO is bound to additional dioxane molecules causing a side chain conformational change at the Tyr30 residue, which is an important residue that mediates hydrogen bonding with ATP molecules upon binding of cobalamin to the active site; Bacillus cereus [Park 2011]
- evolution (ATP:co(I)rrinoid adenosyltransferases, ACATs, are separated into three families namely, CobA, EutT, and PduO); Salmonella enterica [Moore 2012]
- evolution (cob(I)alamin adenosyltransferases are separated into three type groups according to their amino acid sequences: CobA, PduO, and EutT. Among these adenosyltransferases, the PduO-type adenosyltransferases are the most widely distributed enzyme type. Whereas the CobA-type enzyme, which is constitutively expressed, is encoded by the cobA gene, PduO and EutT-type adenosyltransferases are encoded within large operons whose functions are required for the catabolism of 1,2-propanediol or ethanolamine. Despite the fact that all three families of adenosyltransferases catalyze the same overall reaction, they share little sequence identity of below 20% and the CobA and PduO enzymes have fairly different three-dimensional structures); Bacillus cereus [Park 2011]
- malfunction (a HH103 cobO mutant (strain SVQ524), is constructed by the insertion of omega interposon in the BglII site of cobO gene. Mutant is auxotroph for methionine and cobalamin as it is shown that the presence of either compound restores the growth on minimal medium. Mutant SVQ524 fails to nodulate on Vigna radiate but is able to nodulate on Glycine max cvs. Williams and Peking and Cajanus cajan. The roots of mutant plants do not secrete enough cobalamin and/or methionine to support growth of cobalamin/methionine auxotrophs in the rhizosphere. The phenotype of SVQ524 is rescued by the addition of methionine or cobalamin to the plant growth media or by the presence of a copy of the cobO gene); Sinorhizobium fredii [Medina 2009]
- malfunction (a methionine and cobalamin mutant strain (SVQ336) of Sinorhizobium fredii HH103 is obtained by Tn5-lacZ mutagenesis. Sequence analysis show that the transposon is inserted into a gene homologous to cobO. cobO mutant SVQ336 is auxotroph for methionine and cobalamin as it is shown that the presence of either compound restores the growth of SVQ336 on minimal medium); Sinorhizobium fredii [Medina 2009]
- metabolism (the enzyme is involved in 1,2-propanediol utilization); Salmonella enterica [Ortiz de Orue Lucana 2016]
- metabolism (the enzyme is involved in de novo adenosylcobamide biosynthesis, and in salvaging complete and incomplete corrinoids from the environment); Listeria monocytogenes [Costa 2018]
- metabolism (the enzyme is involved in the de novo synthesis and scavenging of corrinoids to maintain adequate cellular levels of adenosylcobalamin, a biological cofactor used in a variety of enzyme-mediated organic rearrangement and elimination reactions); Listeria monocytogenes [Stracey 2018]
- physiological function (ATP:co(I)rrinoid adenosyltransferases are enzymes that catalyze the formation of adenosylcobalamin, i.e. coenzyme B12, from cobalamin and ATP. CobA increases the redox potential of the cob(II)alamin/cob(I)alamin couple to facilitate formation of the Co-C bond. In Salmonella enterica, CobA is the housekeeping enzyme that is required for de novo AdoCbl synthesis and for salvaging incomplete precursors and cobalamin from the environment); Salmonella enterica [Moore 2012]

Localisation:
- subcellular distribution; Lactobacillus leichmannii [Beck 1980]
- mitochondrion; Methanosarcina mazei, Homo sapiens [Buan 2006a, Zhang 2006]
- mitochondrion (Arg19 in the mitochondrial targeting sequence is important); Homo sapiens [Schubert 2006]
- mitochondrion (enzyme contains a putative mitochondrial targeting sequence); Homo sapiens [Leal 2004]
- ribosome; Lactobacillus delbrueckii, Lactobacillus leichmannii [Beck 1980]
- soluble; Clostridium tetanomorphum, Pseudomonas denitrificans (nom. rej.), Salmonella enterica subsp. enterica serovar Typhimurium, Sulfurisphaera tokodaii [Vitols 1966, Beck 1980, Debussche 1991, Suh 1995, Tanaka 2007]
- soluble (from skin cells); Homo sapiens [Leal 2003]

Source tissue:
- fibroblast; Homo sapiens [Zhang 2006]
- HeLa cell; Homo sapiens [Zhang 2006]
- liver (mRNA expression detected); Bos taurus, Homo sapiens [Leal 2003]
- skin (skin fibroblasts show low abundance); Homo sapiens [Leal 2003]

Variants:
- construction of several truncated mutants, the activity decreases with truncation degree, remaining residues 1-90 are inactive, overview; Salmonella enterica [Johnson 2004]
- construction of transgenic C57/Bl6 mice by expression of the human enzyme using an adeno-associated virus vector with primer pairs specific to the cytomegalovirus enhancer/chicken beta-actin, CBAT, promoter, quantitative and semiquantitative expression analysis in murine liver, overview; Homo sapiens [Erger 2007]
- enzyme expression restores coenzyme B12 synthesis in a Salmonella enterica strain lacking the housekeeping CobA enzyme; Methanosarcina mazei [Buan 2006a]
- enzyme mutations at residues Gly97, Ser174, Arg186, Arg190, Arg191, Glu193, and Gln234 can result in the metabolic disorder known as methylmalonic aciduria, MMA, overview; Homo sapiens [Schubert 2006]
- truncation of the 9-amino acid N-terminal helix of CobA reduces its FldA-dependent cobalamin adenosyltransferase activity by 97.4%, but shows 4fold higher specific activity than the wild-type enzyme when cob(I)alamin is generated chemically in situ, e.g. by use of KBH4, residues Arg9 and Arg165 of CobA are critical for FldA-dependent adenosylation but are catalytically as competent as the wild-type protein when cob(I)alamin i provided as substrate, overview; Salmonella enterica [Buan 2005]
- A134L (site-directed mutagenesis, the mutant shows unaltered activity compared to the wild-type enzyme); Salmonella enterica [Buan 2005]
- C119Y (wild-type kinetics, decreased adenosylcobalamin production in vivo, impaired protein folding leads to degradation and, thus, low expression, no rescue of ATR-deficient Salmonella strain BE620); Homo sapiens [Fan 2008]
- C189Y (inactive in vitro (10fold excess of substrate compared to standard), decreased adenosylcobalamin production in vivo, impaired protein folding leads to degradation and, thus, low expression (but can be purified), no rescue of ATR-deficient Salmonella strain BE620); Homo sapiens [Fan 2008]
- C79A (site-directed mutagenesis of EutT, the mutant shows highly reduced activity compared to the wild-type enzyme); Salmonella enterica [Buan 2006b]
- C79A (the mutant shows 1 order of magnitude reduced catalytic efficiency compared to the wild type enzyme); Salmonella enterica [Moore 2014]
- C80A (inactive); Salmonella enterica [Moore 2014]
- C80A (site-directed mutagenesis of EutT, the mutant shows 99% reduced activity compared to the wild-type enzyme); Salmonella enterica [Buan 2006b]
- C83A (site-directed mutagenesis of EutT, the mutant shows 99% reduced activity compared to the wild-type enzyme); Salmonella enterica [Buan 2006b]
- C83A (the mutant shows 30fold reduced catalytic efficiency compared to the wild type enzyme); Salmonella enterica [Moore 2014]
- D110R (no activity detected with the mutant enzyme); Listeria monocytogenes [Costa 2020]
- D110R/R100D (no activity detected with the mutant enzyme); Listeria monocytogenes [Costa 2020]
- D218N (substantially reduced Vmax, decreased adenosylcobalamin production in vivo partly corrected by increased hydroxycobalamin concentration, part of proposed active site role in ATP/cobalamin binding, no rescue of ATR-deficient Salmonella strain BE620); Homo sapiens [Fan 2008]
- D35E/R128K (reduced activity to lower extent than mutation R128K alone); Limosilactobacillus reuteri [Mera 2007]
- D35N (230fold decrease in kcat/KM (ATP) most likely due to disruption of salt bridge with residue R128 as observed in crystal structure); Limosilactobacillus reuteri [Mera 2007]
- D35N (site-directed mutagenesis); Limosilactobacillus reuteri [Park 2012]
- D35N/R128K (similar kinetics as mutation D35N alone); Limosilactobacillus reuteri [Mera 2007]
- D35R/R128D (reciprocal mutation to D35/R128, very high KM values did not allow for kinetic analyses at saturating substrate concentrations); Limosilactobacillus reuteri [Mera 2007]
- D64G (substantially reduced Vmax, decreased adenosylcobalamin production in vivo partly corrected by increased hydroxycobalamin concentration, part of proposed active site, role in ATP/cobalamin binding, no rescue of ATR-deficient Salmonella strain BE620); Homo sapiens [Fan 2008]
- D90N (inactive in vitro (10fold excess of substrate compared to standard)); Homo sapiens [Fan 2008]
- DELTAS183 (Km (mM) (Co+ assay): 0.0031 (ATP), 0.00007 (cob(I)alamin), kcat (1/sec) (Co+ assay): 0.023 (ATP), 0.02 (cob(I)alamin), Km (mM) (Co2+ assay): 0.0099 (ATP), 0.0163 (cob(II)alamin), kcat (1/sec) (Co+ assay): 0.017 (ATP), 0.018 (cob(II)alamin)); Limosilactobacillus reuteri [Mera 2009]
- E126A (inactive mutant); Thermoplasma acidophilum [Saridakis 2004]
- E126A (no catalytic activity); Thermoplasma acidophilum [Saridakis 2004]
- E126A (site-directed mutagenesis, inactive mutant); Thermoplasma acidophilum [Saridakis 2004]
- E126K (inactive mutant); Thermoplasma acidophilum [Saridakis 2004]
- E126K (no catalytic activity); Thermoplasma acidophilum [Saridakis 2004]
- E126K (site-directed mutagenesis, inactive mutant); Thermoplasma acidophilum [Saridakis 2004]
- E193K (inactive in vitro (10fold excess of substrate compared to standard), conserved residue, mutation found in methylmalonic aciduria patients); Homo sapiens [Fan 2008]
- E193K (site-directed mutagenesis, the mutant enzyme is not expressed); Homo sapiens [Zhang 2006]
- E84K (inactive in vitro (10fold excess of substrate compared to standard)); Homo sapiens [Fan 2008]
- E91K (inactive in vitro (10fold excess of substrate compared to standard)); Homo sapiens [Fan 2008]
- F112A (Km (mM) (Co+ assay): 0.0346 (ATP), 0.0019 (cob(I)alamin), kcat (1/sec) (Co+ assay): 0.0056 (ATP), 0.006 (cob(I)alamin). Mutant F112A shows no activity in the Co2+ assay. The crystal structure of mutant F112A reveal that cob(II)alamin binds to the active site as a five-coordinate species with 5,6-dimethylbenzimidazole serving as a fifth axial ligand. In the Co+ assay [adenosylation of cob(I)alamin], mutant F112A is catalytically competent and displays only a slight decrease in kcat, supposing that in the absence of a four-coordinate cob(II)alamin species, the enzyme is inactive); Limosilactobacillus reuteri [Mera 2009]
- F112A (mutation of the conserved Phe-112 in the active site of PduO is critical for the displacement of cob(II)alamin and leads to an inactive enzyme); Limosilactobacillus reuteri [Mera 2010]
- F112A (site-directed mutagenesis); Limosilactobacillus reuteri [Park 2012]
- F112H (Km (mM) (Co+ assay): 0.0026 (ATP), 0.0028 (cob(I)alamin), kcat (1/sec) (Co+ assay): 0.00038 (ATP), 0.0042 (cob(I)alamin), Km (mM) (Co2+ assay): 0.01 (ATP), 0.053 (cob(II)alamin), kcat (1/sec) (Co+ assay): 0.00059 (ATP), 0.00067 (cob(II)alamin). The crystal structure of an mutantF112H variant show a 5,6-dimethylbenzimidazole-off/His-on interaction between the corrinoid and the enzyme, whose catalytic efficiency is 4 orders of magnitude lower than that of the wild-type protein. The analysis of the kinetic parameters of mutantF112H suggests that the F112H substitution negatively impacts product release); Limosilactobacillus reuteri [Mera 2009]
- F112H (site-directed mutagenesis); Limosilactobacillus reuteri [Park 2012]
- F112W (Km (mM) (Co+ assay): 0.002 (ATP), 0.00077 (cob(I)alamin), kcat (1/sec) (Co+ assay): 0.0018 (ATP), 0.002 (cob(I)alamin), Km (mM) (Co2+ assay): 0.0073 (ATP), 0.028 (cob(II)alamin), kcat (1/sec) (Co+ assay): 0.0028 (ATP), 0.0032 (cob(II)alamin)); Limosilactobacillus reuteri [Mera 2009]
- F112Y (Km (mM) (Co+ assay): 0.0012 (ATP), 0.00055 (cob(I)alamin), kcat (1/sec) (Co+ assay): 0.0016 (ATP), 0.0017 (cob(I)alamin), Km (mM) (Co2+ assay): 0.0094 (ATP), 0.034 (cob(II)alamin), kcat (1/sec) (Co+ assay): 0.0023 (ATP), 0.0027 (cob(II)alamin)); Limosilactobacillus reuteri [Mera 2009]
- F163A (Km (mM) (Co+ assay): 0.0159 (ATP), 0.00019 (cob(I)alamin), kcat (1/sec) (Co+ assay): 0.015 (ATP), 0.015 (cob(I)alamin), Km (mM) (Co2+ assay): 0.096 (ATP), 0.134 (cob(II)alamin), kcat (1/sec) (Co+ assay): 0.015 (ATP), 0.027 (cob(II)alamin)); Limosilactobacillus reuteri [Mera 2009]
- F187A (Km (mM) (Co+ assay): 0.0012 (ATP), 0.00011 (cob(I)alamin), kcat (1/sec) (Co+ assay): 0.021 (ATP), 0.018 (cob(I)alamin), Km (mM) (Co2+ assay): 0.0079 (ATP), 0.0158 (cob(II)alamin), kcat (1/sec) (Co+ assay): 0.014 (ATP), 0.015 (cob(II)alamin)); Limosilactobacillus reuteri [Mera 2009]
- F187A (site-directed mutagenesis); Limosilactobacillus reuteri [Park 2012]
- F212S (inactive in vitro (10fold excess of substrate compared to standard)); Homo sapiens [Fan 2008]
- F83S (large change in KM for ATP and cob(I)alamin, F83 has direct contact with ATP); Homo sapiens [Fan 2008]
- F91A (site-directed mutagenesis, the mutant shows reduced activity compared to the wild-type enzyme); Salmonella enterica [Moore 2012]
- F91A,W93A (site-directed mutagenesis, the mutant shows reduced activity compared to the wild-type enzyme); Salmonella enterica [Moore 2012]
- F91D (site-directed mutagenesis, the mutant is inactive); Salmonella enterica [Moore 2012]
- F91H (site-directed mutagenesis, the mutant shows reduced activity compared to the wild-type enzyme); Salmonella enterica [Moore 2012]
- F91W (site-directed mutagenesis, the mutant shows the same activity as the wild-type enzyme); Salmonella enterica [Moore 2012]
- F91W (with cob(II)alamin the mutant shows catalytic activity diminished relative to that of wild type enzyme, while the activity with cob(I)alamin is largely retained); Salmonella enterica [Pallares 2014]
- F91W,W93F (site-directed mutagenesis, the mutant shows reduced activity compared to the wild-type enzyme); Salmonella enterica [Moore 2012]
- F91W/W93F (in this mutant the yield of 4c cob(II)alamin species is reduced more than 10fold from that achieved by the wild type enzyme); Salmonella enterica [Pallares 2014]
- F91Y (site-directed mutagenesis, the mutant shows increased activity compared to the wild-type enzyme); Salmonella enterica [Moore 2012]
- F91Y (with cob(II)alamin the mutant shows catalytic activity 5fold increased relative to that of wild type enzyme); Salmonella enterica [Pallares 2014]
- G63E (substantially reduced Vmax, decreased adenosylcobalamin production in vivo partly corrected by increased hydroxycobalamin concentration, role in ATP/cobalamin binding, no rescue of ATR-deficient Salmonella strain BE620); Homo sapiens [Fan 2008]
- G87R (inactive in vitro (10fold excess of substrate compared to standard)); Homo sapiens [Fan 2008]
- G97E (wild-type kinetics, mutation distant from proposed active site, no rescue of ATR-deficient Salmonella strain BE620 possibly due to impaired reduction of cob(II)alamin to cob(I)alamin, expressed at wild-type levels); Homo sapiens [Fan 2008]
- G97R (substantially reduced Vmax, mutation distant from proposed active site, no rescue of ATR-deficient Salmonella strain BE620); Homo sapiens [Fan 2008]
- H183Y (wild-type kinetics, mutation distant from proposed active site, no rescue of ATR-deficient Salmonella strain BE620 possibly due to impaired reduction of cob(II)alamin to cob(I)alamin, expressed at wild-type levels); Homo sapiens [Fan 2008]
- H67A (the mutant shows 100fold reduced catalytic efficiency compared to the wild type enzyme); Salmonella enterica [Moore 2014]
- K78Q (inactive in vitro (10fold excess of substrate compared to standard)); Homo sapiens [Fan 2008]
- K78R (substantially reduced Vmax, decreased adenosylcobalamin production in vivo partly corrected by increased hydroxycobalamin concentration, role in ATP/cobalamin binding, no rescue of ATR-deficient Salmonella strain BE620); Homo sapiens [Fan 2008]
- L220P (inactive in vitro (10fold excess of substrate compared to standard)); Homo sapiens [Fan 2008]
- L223P (inactive in vitro (10fold excess of substrate compared to standard)); Homo sapiens [Fan 2008]
- L92S (inactive in vitro (10fold excess of substrate compared to standard)); Homo sapiens [Fan 2008]
- N231L (no activity detected with the mutant enzyme); Listeria monocytogenes [Costa 2020]
- R119A (inactive mutant); Thermoplasma acidophilum [Saridakis 2004]
- R119A (no catalytic activity); Thermoplasma acidophilum [Saridakis 2004]
- R119A (site-directed mutagenesis, inactive mutant); Thermoplasma acidophilum [Saridakis 2004]
- R119W (inactive mutant); Thermoplasma acidophilum [Saridakis 2004]
- R119W (no catalytic activity); Thermoplasma acidophilum [Saridakis 2004]
- R119W (site-directed mutagenesis, inactive mutant); Thermoplasma acidophilum [Saridakis 2004]
- R124A (about half as active as wild-type); Thermoplasma acidophilum [Saridakis 2004]
- R124A (reduced activity); Thermoplasma acidophilum [Saridakis 2004]
- R124A (site-directed mutagenesis, about 40% reduced activity compared to the wild-type enzyme); Thermoplasma acidophilum [Saridakis 2004]
- R124F (decreased kcat and increased KM); Thermoplasma acidophilum [Saridakis 2004]
- R124F (reduced activity); Thermoplasma acidophilum [Saridakis 2004]
- R124F (site-directed mutagenesis, about 95% reduced activity compared to the wild-type enzyme); Thermoplasma acidophilum [Saridakis 2004]
- R124K (inactive mutant); Thermoplasma acidophilum [Saridakis 2004]
- R124K (no catalytic activity); Thermoplasma acidophilum [Saridakis 2004]
- R124K (site-directed mutagenesis, inactive mutant); Thermoplasma acidophilum [Saridakis 2004]
- R124W (inactive mutant); Thermoplasma acidophilum [Saridakis 2004]
- R124W (no catalytic activity); Thermoplasma acidophilum [Saridakis 2004]
- R124W (site-directed mutagenesis, inactive mutant); Thermoplasma acidophilum [Saridakis 2004]
- R128K (kinetics similar to wild-type, R128 conserved among PduO-type ACAs, R128 and R128K build salt bridge to residue D35 of adjacent unit, mutation R128W most common in methylmalonic aciduria patients); Limosilactobacillus reuteri [Mera 2007]
- R128K (site-directed mutagenesis); Limosilactobacillus reuteri [Park 2012]
- R132K (60-80fold decrease in kcat with respect to both substrates, 300fold decrease in kcat/KM (ATP), 3000fold decrease in kcat/KM (cob(I)alamin), identical position of ATP in the crystal structure compared to wild-type, no cob(I)alamin detectable in crystal structure); Limosilactobacillus reuteri [Mera 2007]
- R132K (site-directed mutagenesis); Limosilactobacillus reuteri [Park 2012]
- R165A (site-directed mutagenesis, the mutant shows unaltered activity compared to the wild-type enzyme); Salmonella enterica [Buan 2005]
- R165E (site-directed mutagenesis, the mutant shows unaltered activity compared to the wild-type enzyme); Salmonella enterica [Buan 2005]
- R186W (catalytically inactive patient mutation leading to the inherited disorder methylmalonic aciduria. Mutant is examined using intrinsic fluorescence quenching of MMAB as a measure of ligand-binding. R190H and R186W significantly disrupt the affinity between MMAB and adenosylcobalmin. Arg 186 and Arg-190 may be critical for the transfer of the 5'-deoxyadenosyl group from ATP to cob(I)alamin, possibly by contributing to the precise positioning of the two substrates to permit catalysis to occur); Homo sapiens [Zhang 2009]
- R186W (inactive in vitro (10fold excess of substrate compared to standard), decreased adenosylcobalamin production in vivo, impaired protein folding leads to degradation and, thus, low expression (but can be purified), no rescue of ATR-deficient Salmonella strain BE620, conserved residue, mutation found in methylmalonic aciduria patients); Homo sapiens [Fan 2008]
- R190C (inactive in vitro (10fold excess of substrate compared to standard), decreased adenosylcobalamin production in vivo, impaired protein folding leads to degradation and, thus, low expression (but can be purified), no rescue of ATR-deficient Salmonella strain BE620, conserved residue, mutation found in methylmalonic aciduria patients); Homo sapiens [Fan 2008]
- R190H (catalytically inactive patient mutation leading to the inherited disorder methylmalonic aciduria. Mutant is examined using intrinsic fluorescence quenching of MMAB as a measure of ligand-binding. R190H and R186W significantly disrupt the affinity between MMAB and adenosylcobalmin. Arg 186 and Arg-190 may be critical for the transfer of the 5'-deoxyadenosyl group from ATP to cob(I)alamin, possibly by contributing to the precise positioning of the two substrates to permit catalysis to occur); Homo sapiens [Zhang 2009]
- R191W (inactive in vitro (10fold excess of substrate compared to standard), decreased adenosylcobalamin production in vivo, impaired protein folding leads to degradation and, thus, low expression (but can be purified), no rescue of ATR-deficient Salmonella strain BE620, conserved residue, mutation found in methylmalonic aciduria patients); Homo sapiens [Fan 2008]
- R191W/A135T (site-directed mutagenesis, the mutant enzyme shows 30% reduced activity compared to the wild-type enzyme); Homo sapiens [Zhang 2006]
- R194G (inactive in vitro (10fold excess of substrate compared to standard)); Homo sapiens [Fan 2008]
- R200D (no activity detected with the mutant enzyme); Listeria monocytogenes [Costa 2020]
- R204K (no activity detected with the mutant enzyme); Listeria monocytogenes [Costa 2020]
- R215K (inactive in vitro (10fold excess of substrate compared to standard), lack of activity in vitro, decreased adenosylcobalamin production in vivo partly corrected by increased hydroxycobalamin concentration, part of proposed active site, role in ATP/cobalamin binding, no rescue of ATR-deficient Salmonella strain BE620); Homo sapiens [Fan 2008]
- R225K (lack of activity in vitro, decreased adenosylcobalamin production in vivo partly corrected by increased hydroxycobalamin concentration, part of proposed active site, role in ATP/cobalamin binding, no rescue of ATR-deficient Salmonella strain BE620); Homo sapiens [Fan 2008]
- R76G (large change in KM for ATP and cob(I)alamin, decreased adenosylcobalamin production in vivo partly corrected by increased hydroxycobalamin concentration, part of proposed active site, role in ATP/cobalamin binding, no rescue of ATR-deficient Salmonella strain BE620); Homo sapiens [Fan 2008]
- R98A (site-directed mutagenesis, the mutant shows 80% reduced activity compared to the wild-type enzyme); Salmonella enterica [Buan 2005]
- R98E (site-directed mutagenesis, the mutant shows about 30% reduced activity compared to the wild-type enzyme); Salmonella enterica [Buan 2005]
- R98E/R165E (site-directed mutagenesis, the mutant shows 85% reduced activity compared to the wild-type enzyme); Salmonella enterica [Buan 2005]
- R9A (site-directed mutagenesis, the mutant shows slightly increased activity compared to the wild-type enzyme); Salmonella enterica [Buan 2005]
- R9E (site-directed mutagenesis, the mutant shows slightly increased activity compared to the wild-type enzyme); Salmonella enterica [Buan 2005]
- R9E/R165E (site-directed mutagenesis, the mutant shows 30% reduced activity compared to the wild-type enzyme); Salmonella enterica [Buan 2005]
- R9E/R98E (site-directed mutagenesis, the mutant shows 60% reduced activity compared to the wild-type enzyme); Salmonella enterica [Buan 2005]
- R9E/R98E/R165E (site-directed mutagenesis, the mutant shows 25% reduced activity compared to the wild-type enzyme); Salmonella enterica [Buan 2005]
- S126L (large change in KM for ATP and cob(I)alamin, decreased adenosylcobalamin production in vivo partly corrected by increased hydroxycobalamin concentration, part of proposed active site, role in ATP/cobalamin binding, no rescue of ATR-deficient Salmonella strain BE620); Homo sapiens [Fan 2008]
- S129A (mildly affected kcat and KM for both substrated); Limosilactobacillus reuteri [Mera 2007]
- S159A (site-directed mutagenesis); Limosilactobacillus reuteri [Park 2012]
- S217R (inactive in vitro (10fold excess of substrate compared to standard)); Homo sapiens [Fan 2008]
- S68F (substantially reduced Vmax, residue S68 has role in ATP-binding); Homo sapiens [Fan 2008]
- S94L (inactive in vitro (10fold excess of substrate compared to standard)); Homo sapiens [Fan 2008]
- T161I (wild-type kinetics, decreased adenosylcobalamin production in vivo but rescues ATR-deficient Salmonella strain BE620 possibly due to impaired reduction of cob(II)alamin to cob(I)alamin, expressed at wild-type levels); Homo sapiens [Fan 2008]
- V186A (site-directed mutagenesis); Limosilactobacillus reuteri [Park 2012]
- W93A (site-directed mutagenesis, the mutant shows reduced activity compared to the wild-type enzyme); Salmonella enterica [Moore 2012]
- W93A (the mutation completely abolishes the catalytic activity with cob(II)alamin while modest activity is retained with cob(I)alamin); Salmonella enterica [Pallares 2014]
- W93D (site-directed mutagenesis, the mutant shows the same activity as the wild-type enzyme); Salmonella enterica [Moore 2012]
- W93F (site-directed mutagenesis, the mutant shows reduced activity compared to the wild-type enzyme); Salmonella enterica [Moore 2012]
- W93F (the mutant shows wild type activity); Salmonella enterica [Pallares 2014]
- W93H (site-directed mutagenesis, the mutant shows increased activity compared to the wild-type enzyme); Salmonella enterica [Moore 2012]
- W93H (the mutation inhibits the formation of 4c cob(II)alamin); Salmonella enterica [Pallares 2014]
- W93Y (site-directed mutagenesis, the mutant shows reduced activity compared to the wild-type enzyme); Salmonella enterica [Moore 2012]

References:
[Vitols 1966] Vitols, E.; Walker, G.A.; Huennekens, F.M. Enzymatic conversion of vitamin B-12s to a cobamide coenzyme, alpha-(5,6-dimethylbenzimidazolyl)deoxyadenosylcobamide (adenosyl-B-12) (1966), J. Biol. Chem., 241, 1455-1461.
[Beck 1980] Beck, W.S. Ribosome-associated vitamin B12s adenosylating enzyme of Lactobacillus leichmannii (1980), Methods Enzymol., 67, 41-56.
[Debussche 1991] Debussche, L.; Couder, M.; Thibaut, D.; Cameron, B.; Crouzet, J.; Blanche, F. Purification and partial characterization of Cob(I)alamin adenosyltransferase from Pseudomonas denitrificans (1991), J. Bacteriol., 173, 6300-6302.
[Suh 1995] Suh, S.J.; Escalante-Semerena, J.C. Purification and initial characterization of the ATP:corrinoid adenosyltransferase encoded by the cobA gene of Salmonella typhimurium (1995), J. Bacteriol., 177, 921-925.
[Johnson 2001] Johnson, C.L.; Pechonick, E.; Park, S.D.; Havemann, G.D.; Leal, N.A.; Bobik, T.A. Functional genomic, biochemical, and genetic characterization of the Salmonella pduO gene, an ATP:cob(I)alamin adenosyltransferase gene (2001), J. Bacteriol., 183, 1577-1584.
[Leal 2003] Leal, N.A.; Park, S.D.; Kima, P.E.; Bobik, T.A. Identification of the human and bovine ATP:Cob(I)alamin adenosyltransferase cDNAs based on complementation of a bacterial mutant (2003), J. Biol. Chem., 278, 9227-9234.
[Saridakis 2004] Saridakis, V.; Yakunin, A.F.; Xu, X.; Anandakumar, P.; Pennycooke, M.; Gu, J.; Cheung, F.; Lew, J.M.; Sanishvili, N.; Joachimiak, A.; Arrowsmith, C.H.; Edwards, A.M.; Christendat, D. The structural basis for methylmalonic aciduria. The crystal structure of archaeal ATP:cobalamin adenosyltransferase (2004), J. Biol. Chem., 279, 23646-23653.
[Johnson 2004] Johnson, C.L.; Buszko, M.L.; Bobik, T.A. Purification and initial characterization of the Salmonella enterica PduO ATP:Cob(I)alamin adenosyltransferase (2004), J. Bacteriol., 186, 7881-7887.
[Leal 2004] Leal, N.A.; Olteanu, H.; Banerjee, R.; Bobik, T.A. Human ATP:cob(I)alamin adenosyltransferase and its interaction with methionine synthase reductase (2004), J. Biol. Chem., 279, 47536-47542.
[Schubert 2006] Schubert, H.L.; Hill, C.P. Structure of ATP-bound human ATP:cobalamin adenosyltransferase (2006), Biochemistry, 45, 15188-15196.
[Buan 2006a] Buan, N.R.; Rehfeld, K.; Escalante-Semerena, J.C. Studies of the CobA-type ATP:Co(I)rrinoid adenosyltransferase enzyme of Methanosarcina mazei strain Go1 (2006), J. Bacteriol., 188, 3543-3550.
[Buan 2005] Buan, N.R.; Escalante-Semerena, J.C. Computer-assisted docking of flavodoxin with the ATP:Co(I)rrinoid adenosyltransferase (CobA) enzyme reveals residues critical for protein-protein interactions but not for catalysis (2005), J. Biol. Chem., 280, 40948-40956.
[Buan 2006b] Buan, N.R.; Escalante-Semerena, J.C. Purification and initial biochemical characterization of ATP:Cob(I)alamin adenosyltransferase (EutT) enzyme of Salmonella enterica (2006), J. Biol. Chem., 281, 16971-16977.
[Erger 2007] Erger, K.E.; Conlon, T.J.; Leal, N.A.; Zori, R.; Bobik, T.A.; Flotte, T.R. In vivo expression of human ATP:cob(I)alamin adenosyltransferase (ATR) using recombinant adeno-associated virus (rAAV) serotypes 2 and 8 (2007), J. Gene Med., 9, 462-469.
[Zhang 2006] Zhang, J.; Dobson, C.M.; Wu, X.; Lerner-Ellis, J.; Rosenblatt, D.S.; Gravel, R.A. Impact of cblB mutations on the function of ATP:cob(I)alamin adenosyltransferase in disorders of vitamin B12 metabolism (2006), Mol. Genet. Metab., 87, 315-322.
[Tanaka 2007] Tanaka, Y.; Sasaki, T.; Kumagai, I.; Yasutake, Y.; Yao, M.; Tanaka, I.; Tsumoto, K. Molecular properties of two proteins homologous to PduO-type ATP:cob(I)alamin adenosyltransferase from Sulfolobus tokodaii. (2007), Proteins, 68, 446-457.
[Mera 2007] Mera, P.E.; St Maurice, M.; Rayment, I.; Escalante-Semerena, J.C. Structural and functional analyses of the human-type corrinoid adenosyltransferase (PduO) from Lactobacillus reuteri (2007), Biochemistry, 46, 13829-13836.
[Fan 2008] Fan, C.; Bobik, T.A. Functional characterization and mutation analysis of human ATP:Cob(I)alamin adenosyltransferase (2008), Biochemistry, 47, 2806-2813.
[Medina 2009] Medina, C.; Crespo-Rivas, J.; Moreno, J.; Espuny, M.; Cubo, M. Mutation in the cobO gene generates auxotrophy for cobalamin and methionine and impairs the symbiotic properties of Sinorhizobium fredii HH103 with soybean and other legumes (2009), Arch. Microbiol., 191, 11-21.
[Mera 2009] Mera, P.; Maurice, M.; Rayment, I.; Escalante-Semerena, J. Residue Phe112 of the human-type corrinoid adenosyltransferase (PduO) enzyme of lactobacillus reuteri is critical to the formation of the four-coordinate Co(II) corrinoid substrate and to the activity of the enzyme (2009), Biochemistry, 48, 3138-3145.
[Mera 2010] Mera, P.; Escalante-Semerena, J. Dihydroflavin-driven adenosylation of 4-coordinate Co(II) corrinoids: are cobalamin reductases enzymes or electron transfer proteins? (2010), J. Biol. Chem., 285, 2911-2917.
[Zhang 2009] Zhang, J.; Wu, X.; Padovani, D.; Schubert, H.; Gravel, R. Ligand-binding by catalytically inactive mutants of the cblB complementation group defective in human ATP:cob(I)alamin adenosyltransferase (2009), Mol. Genet. Metab., 98, 278-284.
[Park 2011] Park, A.K.; Chi, Y.M.; Moon, J.H. Crystal structure of PduO-Type ATP:Cob(I)alamin adenosyltransferase from Bacillus cereus in a complex with ATP (2011), Biochem. Biophys. Res. Commun., 408, 417-421.
[Moore 2012] Moore, T.C.; Newmister, S.A.; Rayment, I.; Escalante-Semerena, J.C. Structural insights into the mechanism of four-coordinate Cob(II)alamin formation in the active site of the Salmonella enterica ATP:Co(I)rrinoid adenosyltransferase enzyme: critical role of residues Phe91 and Trp93 (2012), Biochemistry, 51, 9647-9657.
[Park 2012] Park, K.; Mera, P.E.; Escalante-Semerena, J.C.; Brunold, T.C. Spectroscopic characterization of active-site variants of the PduO-type ATP:corrinoid adenosyltransferase from Lactobacillus reuteri: insights into the mechanism of four-coordinate Co(II)corrinoid formation (2012), Inorg. Chem., 51, 4482-4494.
[Pallares 2014] Pallares, I.G.; Moore, T.C.; Escalante-Semerena, J.C.; Brunold, T.C. Spectroscopic studies of the Salmonella enterica adenosyltransferase enzyme SeCobA: molecular-level insight into the mechanism of substrate Cob(II)alamin activation (2014), Biochemistry, 53, 7969-7982.
[Moore 2014] Moore, T.C.; Mera, P.E.; Escalante-Semerena, J.C. The EutT enzyme of Salmonella enterica is a unique ATP:Cob(I)alamin adenosyltransferase metalloprotein that requires ferrous ions for maximal activity (2014), J. Bacteriol., 196, 903-910.
[Costa 2018] Costa, F.G.; Escalante-Semerena, J.C. A new class of EutT ATP Co(I)rrinoid adenosyltransferases found in Listeria monocytogenes and other Firmicutes does not require a metal ion for activity (2018), Biochemistry, 57, 5076-5087 .
[Stracey 2018] Stracey, N.G.; Costa, F.G.; Escalante-Semerena, J.C.; Brunold, T.C. Spectroscopic study of the EutT adenosyltransferase from Listeria monocytogenes evidence for the formation of a four-coordinate cob(II)alamin intermediate (2018), Biochemistry, 57, 5088-5095 .
[Costa 2020] Costa, F.G.; Greenhalgh, E.D.; Brunold, T.C.; Escalante-Semerena, J.C. Mutational and functional analyses of substrate binding and catalysis of the Listeria monocytogenes EutT ATP Co(I)rrinoid adenosyltransferase (2020), Biochemistry, 59, 1124-1136 .
[Ortiz de Orue Lucana 2016] Ortiz de Orue Lucana, D.; Hickey, N.; Hensel, M.; Klare, J.P.; Geremia, S.; Tiufiakova, T.; Torda, A.E. The crystal structure of the C-terminal domain of the Salmonella enterica PduO protein an old fold with a new heme-binding mode (2016), Front. Microbiol., 7, 1010 .